# Nav1.4 voltage-gated sodium channel complex, SCN2B-SCN3B variant
Organism: Homo sapiens
Complex Portal accession: CPX-8667
Assembly: Heterotrimer

Voltage-gated sodium (Nav) channel required for the initiation and transmission of electrical impulses and carries Na+ inward across an excitable membrane. SNCA4 channels are found primarily in skeletal muscle.

Properties: The heterotrimeric channel consists of a single pore-forming alpha subunit, a non-covalently linked beta1 or beta3 subunit, and a covalently disulfide-linked beta2 or beta4 subunit. The alpha-subunit has 24 transmembrane segments organized into four domains, each of which contains 6 segments (S1−S6). The first four segments (S1−S4) of each domain form the voltage-sensor domain, and S5, S6 and the pore-loop between them form the central pore through which Na+ ions travel down their electrochemical gradient..The intracellular ends of the four pore-lining S6 helices form an activation gate at the intracellular surface of the membrane whilst the loop connecting domains III and IV forms an inactivation gate.

Gene Ontology: voltage-gated sodium channel complex (GO:0001518); voltage-gated sodium channel activity (GO:0005248); membrane depolarization during action potential (GO:0086010)

Components:
1. SCN2B (Sodium channel regulatory subunit beta-2, UniProt O60939), 1 copy
2. SCN4A (Sodium channel protein type 4 subunit alpha, UniProt P35499), 1 copy
3. SCN3B (Sodium channel regulatory subunit beta-3, UniProt Q9NY72), 1 copy

Disease: Any congenital myopathy in which the cause of the disease is a mutation in the SCN4A gene. It include is a spectrum of autosomal recessive disorders including congenital myasthenic syndrome, fetal hypokinesia, and congenital myopathy [MONDO:0800468].; A disorder closely related to hyperkalemic periodic paralysis, but marked by a lack of alterations in potassium levels during attacks of muscle weakness [MONDO:0008225].; An autosomal dominant channelopathy characterized by episodic flaccid generalized muscle weakness associated with high levels of serum potassium. Concurrence of myotonia is found in HYPP patients. [MONDO:0008224].; Paramyotonia congenita of Von Eulenburg is characterized by exercise- or cold-induced myotonia and muscle weakness. Prevalence is unknown. The syndrome is nonprogressive and is transmitted as an autosomal dominant trait. It is caused by mutations in the gene encoding the alpha subunit of the type IV voltage-gated sodium channel (SCN4A; 17q23.3) MONDO:0008195].
Rhea reactions: RHEA:34963
Reactome: R-HSA-443632
Evidence: biological system reconstruction evidence based on paralogy evidence used in manual assertion (ECO:0005546)
References: PMID 22473783, PMID 22992729, PMID 30190309